Evolutionary reconstruction of the ancestral TOR signaling pathway based on the evolutionary reconstruction of the AGC kinase ancestral genes of S6K, RSK1, PKB and SGK1
Evolution of the TOR Pathway. Teunis J. P. van Dam, et al. J Mol Evol. 2011 Oct;73(3-4):209-220. PMC3236823, F3

Evolutionary reconstruction of the ancestral TOR signaling pathway based on the evolutionary reconstruction of the AGC kinase ancestral genes of S6K, RSK1, PKB and SGK1. a Simplified representation of the phylogenetic tree of the AGC kinases (see Figure S3). Species indication: Hs Homo sapiens, Sc S. cerevisiae, Sp S. pombe, At A. thaliana. b Reconstruction of TOR signaling in the animal ancestor. An AGC kinase duplicated in the ancestor of animals and choanoflagellates to give rise to PKB and SGK. SGK lost the ability to inhibit TSC2. New signaling inputs were invented in the animal ancestor, among which is the insulin signaling. c TOR signaling in the ancestor of animals and fungi. An AGC kinase duplicated in the ancestor of animals and fungi (Opisthokont ancestor) that give rise to S6K and RSK. The duplication was followed by subsequent sub-functionalization of ancestral functions between the two paralogs. d TOR signaling in LECA. The duplication of the ancestral AGC kinase that give rise to the RSK-S6K and PKB-SGK ancestral precursor genes corresponds to the differential activation by either TORC1 or TORC2, respectively. e Reconstruction of pre-LECA TOR signaling. The shared subunits TOR and LST8 of both TOR complexes suggest that before LECA there was at one point only one proto-TOR complex. As the AGC kinases also share single ancestry we can reduce the complexity of the TOR pathway in pre-LECA even further
